MNXR182843: TrnRxn_cpd30677

Reaction: D-Glucosamine Hydrochloride [side 1] = D-Glucosamine Hydrochloride [side 2]
Mass and charge balanced. Transport between compartments.
Compounds:
- D-Glucosamine Hydrochloride (MNXM507478; seedM:cpd30677)

The same reaction in each source database:
- ModelSEED rxn39240 (TrnRxn_cpd30677): D-Glucosamine Hydrochloride [inside] = D-Glucosamine Hydrochloride [outside]
